5,6-dichloro-1-beta-D-ribofuranosylbenzimidazole-3',5'-monophosphorothioate
Rattus norvegicus, Comparative Toxicogenomics Database, MeSH C071644

5,6-dichloro-1-beta-D-ribofuranosylbenzimidazole-3',5'-monophosphorothioate results in increased phosphorylation of protein:
- Vasp (PMID 11799084)
